Relations of Homo sapiens MIR107 in Comparative Toxicogenomics Database, through Pathway Commons
This database curates links between chemicals and genes. Its gene-to-gene pairs are inferred by rule, often only because both genes are linked to the same chemical, so the cited papers may not show a direct effect.

MIR107 changes the state of PTK2 [PMID 31778666].
MIR107 controls expression of GLI3 [PMID 28238728]; HES1 [PMID 31778666]; NOTCH1 [PMID 31778666]; PDCD10 [PMID 31778666]; SUFU [PMID 28238728].
MIR107 is affected by (-)-citrinin [PMID 30428381]; 17beta-hydroxy-5alpha-androstan-3-one [PMID 25846647]; 3,3',5,5'-tetrabromobisphenol A [PMID 28329833]; Arsenic Trioxide [PMID 22967415]; all-trans-retinoic acid [PMID 22967415]; arsenite(3-) [PMID 22728250]; bisphenol A [PMID 28238728]; formaldehyde [PMID 21147603]; hydroquinone [PMID 28733890]; manganese(II) chloride [PMID 28986288]; morphine [PMID 20564181]; oxidopamine [PMID 31778666]; paracetamol [PMID 19246379, 25359176, 27397436, 28545106].
MIR107 is in a complex with PDCD10.